Organism: Prochlorococcus marinus (strain MIT 9301)

Member: Glutamyl-tRNA reductase, gene hemA (P9301_08281), UniProt A3PCH6, EC 1.2.1.70
  (S)-4-amino-5-oxopentanoate + tRNA(Glu) + NADP(+) = L-glutamyl-tRNA(Glu) + NADPH + H(+) [RHEA:12344]
  Function: Catalyzes the NADPH-dependent reduction of glutamyl-tRNA(Glu) to glutamate 1-semialdehyde (GSA).
  Evidence for the pathway: by sequence model
Member: Porphobilinogen deaminase, gene hemC (P9301_05221), UniProt A3PBM0, EC 2.5.1.61
  4 porphobilinogen + H2O = hydroxymethylbilane + 4 NH4(+) [RHEA:13185]
  Cofactors: dipyrromethane
  Evidence for the pathway: by sequence model
Member: Glutamate-1-semialdehyde 2,1-aminomutase, gene hemL (P9301_05101), UniProt A3PBK8, EC 5.4.3.8
  (S)-4-amino-5-oxopentanoate = 5-aminolevulinate [RHEA:14265]
  Cofactors: pyridoxal 5'-phosphate
  Location: Cytoplasm
  Evidence for the pathway: by sequence model

Pathway: chlorophyll biosynthesis (porphyrin-containing compound metabolism) in Prochlorococcus marinus (strain MIT 9301).
